Receptor: B1AWN9
Organism: Mus musculus

Ligands in cell-cell communication lists:
- A0A0U5J7F3: listed by OmniPath ligrecextra; stimulation; PMID 20403353, 11911831, 21300286, 11239407, 14585074
- Q8BXS2: listed by OmniPath ligrecextra; PMID 11094155
- Tnfsf12 (Tumor necrosis factor ligand superfamily member 12): listed by OmniPath ligrecextra; PMID 11094155